Equation: D-glucurono-6,2-lactone + H2O = D-glucuronate + H(+)
Left side:
- D-glucurono-6,2-lactone: CHEBI:17039; formula C6H8O6, charge 0; SMILES O=C[C@H]1OC(=O)[C@@H](O)[C@@H](O)[C@@H]1O
- H2O [water]: CHEBI:15377; formula H2O, charge 0; SMILES O
Right side:
- D-glucuronate [D-glucopyranuronate]: CHEBI:58720; formula C6H9O7, charge -1; SMILES O=C([O-])[C@H]1OC(O)[C@H](O)[C@@H](O)[C@@H]1O
- H(+) [hydron]: CHEBI:15378; formula H, charge 1; SMILES [H+]
Reaction SMILES (left to right): [H]C(=O)[C@H]1OC(=O)[C@@H](O)[C@@H](O)[C@@H]1O.[H]O[H]>>O=C([O-])[C@H]1OC(O)[C@H](O)[C@@H](O)[C@@H]1O.[H+]
Status: approved, chemically balanced.

Literature: PMID:13587494

Enzyme classification: EC 3.1.1.19, uronolactonase
Gene Ontology function: GO:0050389 uronolactonase activity
Cross-references: MetaCyc URONOLACTONASE-RXN; KEGG R01484
Rhea entry RHEA:13337.
